MNXR205143: reaction in the MetaNetX namespace

Reaction: S-adenosyl-L-homocysteine + N-dimethylethanolamine = S-adenosyl-L-methionine + Pe-Nme-Ld-Pool
Not balanced or not checked.

The same reaction in each source database:
- VMH HMR_0654: S-Adenosyl-L-methionine + Pe-Nme-Ld-Pool => h + S-Adenosyl-L-homocysteine + Dimethylethanolamine
